Ortholog: DNA excision repair protein ERCC-8
KEGG ortholog K10570
Symbol: ERCC8, CKN1, CSA

Pathways:
- Nucleotide excision repair (map03420)
- Ubiquitin mediated proteolysis (map04120)

Diseases:
- Cockayne syndrome (H00076)
- Disorders of nucleotide excision repair (H00403)
- UV-sensitive syndrome (H02131)

Functional classification:
- KEGG Orthology (KO) > Brite Hierarchies > Protein families: genetic information processing > Ubiquitin system
- KEGG Orthology (KO) > Brite Hierarchies > Protein families: genetic information processing > DNA repair and recombination proteins
- Ubiquitin system > Ubiquitin ligases (E3) > Multi subunit type E3 > Cul4 complex > Target recognizing subunit (DCAF)
- DNA repair and recombination proteins > Eukaryotic type > SSBR (single strand breaks repair) > NER (nucleotide excision repair) > TCR (transcription coupled repair) factors > Cul4-CSA complex

Genes in model organisms:
- Homo sapiens (human): ERCC8
- Mus musculus (house mouse): Ercc8
- Saccharomyces cerevisiae (budding yeast): RAD28
- Arabidopsis thaliana (thale cress): AT1G19750, ATCSA-1
- Rattus norvegicus (rat): Ercc8
- Danio rerio (zebrafish): ercc8
- Schizosaccharomyces pombe (fission yeast): ckn1
- Oryza sativa japonica (Japanese rice): 4324761, 4329118

References:
- Groisman R et al. CSA-dependent degradation of CSB by the ubiquitin-proteasome pathway establishes a link between complementation factors of the Cockayne syndrome. Genes Dev 20:1429-34 (2006) doi:10.1101/gad.378206
- Lee J and Zhou P. DCAFs, the missing link of the CUL4-DDB1 ubiquitin ligase. Mol Cell 26:775-80 (2007) doi:10.1016/j.molcel.2007.06.001
